Type: protein
Organism: Homo sapiens

Targets:
[this protein] down-regulates the activity of CDC42 as a GTPase-activating protein. PMID 32203420
[this protein] down-regulates the activity of RHOA as a GTPase-activating protein. PMID 32203420

Regulator: ARHGAP40
Identifier: Q5TG30
Protein name: Rho GTPase-activating protein 40